Reaction: D-mannitol-1-phosphate:NAD+ 5-oxidoreductase
KEGG reaction R02703

[Equation]
D-Mannitol 1-phosphate + NAD+ <=> beta-D-Fructose 6-phosphate + NADH + H+

[Compounds]
- NAD+ (C00003, C21H28N7O14P2)
- NADH (C00004, C21H29N7O14P2)
- H+ (C00080, H)
- D-Mannitol 1-phosphate (C00644, C6H15O9P)
- beta-D-Fructose 6-phosphate (C05345, C6H13O9P)

[Substrate-product pairs]
- NAD+ / NADH (RC00001)
- D-Mannitol 1-phosphate / beta-D-Fructose 6-phosphate (RC00085)

[Enzymes]
- mannitol-1-phosphate 5-dehydrogenase (EC 1.1.1.17)

[Orthologs]
- mannitol-1-phosphate 5-dehydrogenase (mtlD, K00009): E. coli mtlD
